Activation of BMF and translocation to mitochondria

Organism: Homo sapiens
Source: Reactome R-HSA-139910; GO: positive regulation of protein localization to mitochondrion (GO:1903749)

Part of: Activation of BH3-only proteins

In healthy cells, BMF is bound to the myosin V motor complex through its interaction with DLC2. UV irradiation or anoikis induces MAPK8 (JNK) to phosphorylate Dynein Light Chain 2 (DLC2) to release BMF.
Evidence (PubMed): 14634621

Steps in order:

1. Phosphorylation of DLC2 by MAPK8
MAPK8 (JNK) phosphorylates BMF on a DLC binding motif DKATQTLSP involved in interaction with dynein DYNLL2 (DLC2), which sequesters BMF to the cytoskeleton. Phosphorylated BMF dissociates from dynein. Two JNK consensus sites exist in BMF: S74 and S77 (Lei and Davis 2003).
Reaction: BMF sequestered to dynein (DLC2) [plasma membrane] + ATP [cytosol] => ADP [cytosol] + Dynein (DLC2) on microtubules [plasma membrane] + p-BMF [cytosol]
Catalysed by: MAPK8 [cytosol], protein serine/threonine kinase activity (EC 2.7.11.-)
Where:
  BMF sequestered to dynein (DLC2) = complex of microtubules, DYNLL2, BMF
  Dynein (DLC2) on microtubules = complex of microtubules, DYNLL2
  p-BMF: with phosphorylated residue
Evidence (PubMed): 12591950
Followed by: step 2

2. Translocation of BMF to mitochondria
Once BMF dissociates from the cytoskeleton, it translocates to the outer mitochondrial membrane where it binds BCL2 (Puthalakath et al. 2001).
Reaction: p-BMF [cytosol] => p-BMF [mitochondrial outer membrane]
Evidence (PubMed): 11546872
Leads on, in another pathway, to: BH3-only proteins associate with and inactivate anti-apoptotic BCL-2 (in BH3-only proteins associate with and inactivate anti-apoptotic BCL-2 members)

Participating genes (3): BMF, DYNLL2, MAPK8